iCHOv1: ROS DETOXIFICATION
Organism: Cricetulus griseus
7 reactions and 4 genes.

1. Catalase, EC 1.11.1.21, 1.11.1.6
   2 Hydrogen peroxide -> 2 H2O + O2  (cytosol)
   Genes: Cat

2. Catalase, EC 1.11.1.21, 1.11.1.6
   2 Hydrogen peroxide -> 2 H2O + O2  (mitochondria)
   Genes: Cat

3. Superoxide dismutase, EC 1.15.1.1
   2 H+ + 2 Superoxide anion -> Hydrogen peroxide + O2  (cytosol)
   Genes: Sod1

4. Superoxide dismutase, extracellular, EC 1.15.1.1
   2 H+ + 2 Superoxide anion -> Hydrogen peroxide + O2  (extracellular space)
   Genes: Sod3

5. Superoxide dismutase, EC 1.15.1.1
   2 H+ + 2 Superoxide anion -> Hydrogen peroxide + O2  (mitochondria)
   Genes: Sod2

6. Superoxide dismutase, nuclear, EC 1.15.1.1
   2 H+ + 2 Superoxide anion -> Hydrogen peroxide + O2  (nucleus)
   Genes: Sod1

7. Superoxide dismutase, peroxisome, EC 1.15.1.1
   2 H+ + 2 Superoxide anion -> Hydrogen peroxide + O2  (peroxisome/glyoxysome)
   Genes: Sod1

Genes: Cat, Sod1, Sod3, Sod2